MNXR151036: geranylgeranyl-bacteriochlorophyllide a reductase

Reaction: 3 H(+) + geranylgeranyl bacteriochlorophyllide a + 3 NADPH = 3 NADP(+) + bacteriochlorophyll a
Mass and charge balanced.
Compounds:
- H(+) (MNXM1; mnx:PROTON), H, charge 1, SMILES [H+]
- geranylgeranyl bacteriochlorophyllide a (MNXM731879; metacycM:CPD-9088), C55H67MgN4O6, charge -1, SMILES CC[C@H]1C2=N3C(=CC4=C(C(C)=O)C(C)=C5C=C6[C@@H](C)[C@H](CCC(=O)OC/C=C(\C)CC/C=C(\C)CC/C=C(\C)CCC=C(C)C)C7=N6~[Mg]~3(N54)N3C(=C2)C(C)=C2C(=O)[C-](C(=O)OC)C7=C23)[C@@H]1C
- NADPH (MNXM738702; chebi:57783), C21H26N7O17P3, charge -4, SMILES NC(=O)C1=CN([C@@H]2O[C@H](COP(=O)([O-])OP(=O)([O-])OC[C@H]3O[C@@H](N4C=NC5=C4N=CN=C5N)[C@H](OP(=O)([O-])[O-])[C@@H]3O)[C@@H](O)[C@H]2O)C=CC1
- NADP(+) (MNXM5; chebi:58349), C21H25N7O17P3, charge -3, SMILES NC(=O)C1=CC=C[N+]([C@@H]2O[C@H](COP(=O)([O-])OP(=O)([O-])OC[C@H]3O[C@@H](N4C=NC5=C4N=CN=C5N)[C@H](OP(=O)([O-])[O-])[C@@H]3O)[C@@H](O)[C@H]2O)=C1
- bacteriochlorophyll a (MNXM730200; metacycM:CPD-9067), C55H73MgN4O6, charge -1, SMILES CC[C@H]1C2=N3C(=CC4=C(C(C)=O)C(C)=C5C=C6[C@@H](C)[C@H](CCC(=O)OC/C=C(\C)CCC[C@H](C)CCC[C@H](C)CCCC(C)C)C7=N6~[Mg]~3(N54)N3C(=C2)C(C)=C2C(=O)[C-](C(=O)OC)C7=C23)[C@@H]1C
EC numbers: 1.3.1.111 (geranylgeranyl-bacteriochlorophyllide a reductase)

The same reaction in each source database:
- MetaCyc RXN-17426: bacteriochlorophyll a + 3 NADP+ <= geranylgeranyl bacteriochlorophyllide a + 3 NADPH + 3 H+
